Pathway: chlorophyll biosynthesis (light-independent)
Organism: Leptolyngbya boryana (Plectonema boryanum)

Class: Porphyrin-containing compound metabolism

Member: Light-independent protochlorophyllide reductase subunit B, gene chlB, UniProt P95463, EC 1.3.7.7
  chlorophyllide a + oxidized 2[4Fe-4S]-[ferredoxin] + 2 ADP + 2 phosphate = protochlorophyllide a + reduced 2[4Fe-4S]-[ferredoxin] + 2 ATP + 2 H2O [RHEA:28202]
  Cofactors: [4Fe-4S] cluster
  Evidence for the pathway: by sequence model
Member: Light-independent protochlorophyllide reductase iron-sulfur ATP-binding protein, gene chlL, UniProt Q00237, EC 1.3.7.7
  chlorophyllide a + oxidized 2[4Fe-4S]-[ferredoxin] + 2 ADP + 2 phosphate = protochlorophyllide a + reduced 2[4Fe-4S]-[ferredoxin] + 2 ATP + 2 H2O [RHEA:28202]
  Cofactors: [4Fe-4S] cluster
  Evidence for the pathway: by sequence model
Member: Light-independent protochlorophyllide reductase subunit N, gene chlN, UniProt Q04607, EC 1.3.7.7
  chlorophyllide a + oxidized 2[4Fe-4S]-[ferredoxin] + 2 ADP + 2 phosphate = protochlorophyllide a + reduced 2[4Fe-4S]-[ferredoxin] + 2 ATP + 2 H2O [RHEA:28202]
  Cofactors: [4Fe-4S] cluster
  Evidence for the pathway: by sequence model
